Organism: Nicotiana tabacum (Common tobacco)

Member: Magnesium-chelatase subunit ChlD, chloroplastic, gene CHLD, UniProt O24133, EC 6.6.1.1
  protoporphyrin IX + Mg(2+) + ATP + H2O = Mg-protoporphyrin IX + ADP + phosphate + 3 H(+) [RHEA:13961]
  Location: Plastid, chloroplast
  Function: Involved in chlorophyll biosynthesis. Catalyzes the insertion of magnesium ion into protoporphyrin IX to yield Mg-protoporphyrin IX. The magnesium-chelatase is a complex of three subunits, CHLI, CHLD and CHLH. The reaction takes place in two steps, with an ATP-dependent activation followed by an ATP-dependent chelation step (By similarity).
Member: Magnesium-chelatase subunit ChlI, chloroplastic, gene CHLI, UniProt O22436, EC 6.6.1.1
  protoporphyrin IX + Mg(2+) + ATP + H2O = Mg-protoporphyrin IX + ADP + phosphate + 3 H(+) [RHEA:13961]
  Regulation: Redox regulation; active in reducing conditions, inactive in oxidizing conditions. Thioredoxins f and m mediate the reversible reductive activation of oxidized CHLI (By similarity).
  Location: Plastid, chloroplast
Member: Geranylgeranyl diphosphate reductase, chloroplastic, gene CHLP, UniProt Q9ZS34, EC 1.3.1.83
  phytyl diphosphate + 3 NADP(+) = geranylgeranyl diphosphate + 3 NADPH + 3 H(+) [RHEA:26229]
  Location: Plastid, chloroplast
  Function: Catalyzes the reduction of geranylgeranyl diphosphate to phytyl diphosphate, providing phytol for both tocopherol and chlorophyll synthesis.
Member: Glutamate-1-semialdehyde 2,1-aminomutase, chloroplastic, gene GSA, UniProt P31593, EC 5.4.3.8
  (S)-4-amino-5-oxopentanoate = 5-aminolevulinate [RHEA:14265]
  Cofactors: pyridoxal 5'-phosphate
  Location: Plastid, chloroplast
Member: Protoporphyrinogen oxidase, chloroplastic, gene PPXI, UniProt O24163, EC 1.3.3.4
  protoporphyrinogen IX + 3 O2 = protoporphyrin IX + 3 H2O2 [RHEA:25576]
  Cofactors: FAD
  Location: Plastid, chloroplast

Pathway: chlorophyll biosynthesis (porphyrin-containing compound metabolism) in Nicotiana tabacum (Common tobacco).
